NAD(+) biosynthesis in Methanopyrus kandleri (strain AV19 / DSM 6324 / JCM 9639 / NBRC 100938)

Class: Cofactor biosynthesis

Sub-pathway: NAD(+) from deamido-NAD(+) (ammonia route)
Step 1 of 1: NH(3)-dependent NAD(+) synthetase, gene nadE (MK1418), UniProt Q8TVH1, EC 6.3.1.5
  deamido-NAD(+) + NH4(+) + ATP = AMP + diphosphate + NAD(+) + H(+) [RHEA:21188]
  Function: Catalyzes the ATP-dependent amidation of deamido-NAD to form NAD. Uses ammonia as a nitrogen source.
  Evidence for the pathway: by sequence model

Sub-pathway: iminoaspartate from L-aspartate (dehydrogenase route)
Step 1 of 1: L-aspartate dehydrogenase, gene nadX (MK0094), UniProt Q8TZ45, EC 1.4.1.21
  L-aspartate + NADP(+) + H2O = oxaloacetate + NH4(+) + NADPH + H(+) [RHEA:11784]
  L-aspartate + NAD(+) + H2O = oxaloacetate + NH4(+) + NADH + H(+) [RHEA:11788]
  Function: Specifically catalyzes the NAD or NADP-dependent dehydrogenation of L-aspartate to iminoaspartate.
  Evidence for the pathway: by sequence model

Sub-pathway: quinolinate from iminoaspartate
Step 1 of 1: Quinolinate synthase, gene nadA (MK0073), UniProt Q8TZ66, EC 2.5.1.72
  iminosuccinate + dihydroxyacetone phosphate => quinolinate + phosphate + 2 H2O + H(+) [RHEA:25888]
  Cofactors: [4Fe-4S] cluster
  Location: Cytoplasm
  Function: Catalyzes the condensation of iminoaspartate with dihydroxyacetone phosphate to form quinolinate.
  Evidence for the pathway: by similarity
